# References for The Allergen Asp F2-like Protein (Asp F2) Family (TC 8.A.190)

Guo, C., X. Yang, H. Shi, C. Chen, Z. Hu, X. Zheng, X. Yang, and C. Xie. (2022). Identification of VdASP F2-interacting protein as a regulator of microsclerotial formation in Verticillium dahliae. Microb Biotechnol. [Epub: Ahead of Print]